A KEGG ortholog group

## Pathways
  Complement and coagulation cascades (map04610)

## Diseases
  Factor V deficiency (H00220)
  Inherited thrombophilia (H00223)
  Budd-Chiari syndrome (H01433)

Name of this ortholog: coagulation factor V (labile factor)
KEGG ortholog K03902
Symbol: F5

## Genes in model organisms
  Homo sapiens (human): F5
  Mus musculus (house mouse): F5
  Rattus norvegicus (rat): F5
  Danio rerio (zebrafish): f5

## References
  Maas C et al. Activated factor V is a cofactor for the activation of factor XI by thrombin in plasma. Proc Natl Acad Sci U S A 107:9083-7 (2010) doi:10.1073/pnas.1004741107
